Pathway figure: Metabolomic Analysis of the Takifugu Obscurus Gill under Acute Hypoxic Stress
Paper: Metabolomic Analysis of the Takifugu Obscurus Gill under Acute Hypoxic Stress. Huakun Zhang, et al. Animals (Basel). 2022 Oct;12(19):2611. PMC9559691, F6
Text mining of the figure suggests these Homo sapiens genes: MTOR, INS, SLC3A2, LRP6, LRP5, GRB2, GRB10, GSK3B, IRS1, SLC38A9, TBC1D7, PDK1, FLCN, PTEN, RHEB, RNF152, SKP2, RICTOR, DEPTOR, TTI1

Caption: Schematic showing the mTOR signaling pathway under hypoxic stress. The main processes affected by hypoxia are boxed in blue, and the major regulatory factors are boxed in red.
